L-isoleucine biosynthesis in Staphylococcus aureus (strain JH9)

Class: Amino-acid biosynthesis

Sub-pathway: L-isoleucine from 2-oxobutanoate
Step 2 of 4: Ketol-acid reductoisomerase (NADP(+)), gene ilvC (SaurJH9_2093), UniProt A5IUK2, EC 1.1.1.86
  (2R)-2,3-dihydroxy-3-methylbutanoate + NADP(+) = (2S)-2-acetolactate + NADPH + H(+) [RHEA:22068]
  (2R,3R)-2,3-dihydroxy-3-methylpentanoate + NADP(+) = (S)-2-ethyl-2-hydroxy-3-oxobutanoate + NADPH + H(+) [RHEA:13493]
  Cofactors: Mg(2+)
  Evidence for the pathway: by sequence model
Step 3 of 4: Dihydroxy-acid dehydratase, gene ilvD (SaurJH9_2090), UniProt A5IUJ9, EC 4.2.1.9
  (2R)-2,3-dihydroxy-3-methylbutanoate => 3-methyl-2-oxobutanoate + H2O [RHEA:24809]
  (2R,3R)-2,3-dihydroxy-3-methylpentanoate => (S)-3-methyl-2-oxopentanoate + H2O [RHEA:27694]
  Cofactors: [2Fe-2S] cluster, Mg(2+)
  Function: Functions in the biosynthesis of branched-chain amino acids. Catalyzes the dehydration of (2R,3R)-2,3-dihydroxy-3-methylpentanoate (2,3-dihydroxy-3-methylvalerate) into 2-oxo-3-methylpentanoate (2-oxo-3-methylvalerate) and of (2R)-2,3-dihydroxy-3-methylbutanoate (2,3-dihydroxyisovalerate) into 2-oxo-3-methylbutanoate (2-oxoisovalerate), the penultimate precursor to L-isoleucine and L-valine, respectively.
  Evidence for the pathway: by sequence model
